Relations of Homo sapiens HAUS8 in PhosphoSitePlus, through Pathway Commons

HAUS8 has its phosphorylation controlled by AURKA [PMID 21690413, 21705324].